mTOR pathway signaling cascade
Activation of mTORC1/mTORC2 signaling in pediatric low-grade glioma and pilocytic astrocytoma reveals mTOR as a therapeutic target. Marianne Hütt-Cabezas, et al. Neuro Oncol. 2013 Dec;15(12):1604-1614. PMC3829599, F1

mTOR pathway signaling cascade. The mTOR pathway exists as part of either of 2 multiprotein complexes (mTORC1 and mTORC2), which are integral components of a signaling cascade that leads to increased cell growth and survival.

Automatic matches of the figure's words to Homo sapiens gene names (unchecked): TSC2, TSC1, RHEB, IRS1, GRB10, PDK1, ELF4
